MNXR132597: glucuronosyltransferase

Reaction: UDP + Bilirubin C12-monoglucuronide = UDP-alpha-D-glucuronate + (4Z,15Z)-bilirubin IXalpha
Not balanced or not checked.
EC numbers: 2.4.1.17 (glucuronosyltransferase)

The same reaction in each source database:
- SABIO-RK 14069: UDPglucuronate + Bilirubin = UDP + Bilirubin C12-monoglucuronide
